S-adenosylhomocysteine hydrolase deficiency
Organism: Homo sapiens
Source: DisGeNet, disease

Members (3):
1. AHCY, GNMT, MAT1A